Regulation of ossification enabled by atoh8 Drer
Organism: Danio rerio
Type: Gene Ontology causal activity model
Gene products: atoh8

Activities:
1. activity of atoh8 [PMID 40152384]
   is causally upstream of or within regulation of ossification [PMID 40152384]
2. activity of atoh8 [PMID 40152384]
   is causally upstream of or within embryonic neurocranium morphogenesis [PMID 40152384]